MNXR172572: reaction in the MetaNetX namespace

Reaction: (1S,4S)-camphor (MNXM1108054) + H(+) (MNXM1) + NADPH (MNXM738702) = (1S,2R,4S)-borneol (MNXM1371484) + NADP(+) (MNXM5)
Mass and charge balanced.
Compounds:
- (1S,4S)-camphor (MNXM1108054; chebi:15397), C10H16O, charge 0, SMILES CC1(C)[C@H]2CC[C@]1(C)C(=O)C2
- H(+) (MNXM1; mnx:PROTON), H, charge 1, SMILES [H+]
- NADPH (MNXM738702; chebi:57783), C21H26N7O17P3, charge -4, SMILES NC(=O)C1=CN([C@@H]2O[C@H](COP(=O)([O-])OP(=O)([O-])OC[C@H]3O[C@@H](N4C=NC5=C4N=CN=C5N)[C@H](OP(=O)([O-])[O-])[C@@H]3O)[C@@H](O)[C@H]2O)C=CC1
- (1S,2R,4S)-borneol (MNXM1371484; chebi:15394), C10H18O, charge 0, SMILES CC1(C)[C@H]2CC[C@]1(C)[C@H](O)C2
- NADP(+) (MNXM5; chebi:58349), C21H25N7O17P3, charge -3, SMILES NC(=O)C1=CC=C[N+]([C@@H]2O[C@H](COP(=O)([O-])OP(=O)([O-])OC[C@H]3O[C@@H](N4C=NC5=C4N=CN=C5N)[C@H](OP(=O)([O-])[O-])[C@@H]3O)[C@@H](O)[C@H]2O)=C1
EC numbers: 1.1.1

The same reaction in each source database:
- SABIO-RK 14741: NADP+ + (-)-Borneol = H+ + NADPH + (-)-Camphor
